asic1a (ZFIN:ZDB-GENE-040513-2)
Organism: Danio rerio
Type: Gene Ontology causal activity model

Annotated activities:
- asic1a has ligand-gated sodium channel activity [PMID 14970195]
- asic1a has monoatomic cation channel activity [PMID 14970195]
Other statements:
- asic1a (located in plasma membrane) [PMID 14970195]